MNXR136603: rll_499

Reaction: 7 CO2 (MNXM13) + 14 NADP(+) (MNXM5) + palmitoyl-[acyl-carrier protein] (MNXM728536) + 7 ACP (MNXM740696) + 7 H2O (WATER) = Acyl-[acyl-carrier protein] (MNXM729096) + 7 Malonyl-acyl-carrierprotein- (MNXM731940) + 14 NADPH (MNXM738702)
Not balanced or not checked.
Compounds:
- CO2 (MNXM13; chebi:16526), CO2, charge 0, SMILES O=C=O
- NADP(+) (MNXM5; chebi:58349), C21H25N7O17P3, charge -3, SMILES NC(=O)C1=CC=C[N+]([C@@H]2O[C@H](COP(=O)([O-])OP(=O)([O-])OC[C@H]3O[C@@H](N4C=NC5=C4N=CN=C5N)[C@H](OP(=O)([O-])[O-])[C@@H]3O)[C@@H](O)[C@H]2O)=C1
- palmitoyl-[acyl-carrier protein] (MNXM728536; chebi:5697), C16H31OS*, charge 0, SMILES [*]SC(=O)CCCCCCCCCCCCCCC
- ACP (MNXM740696; seedM:cpd11493)
- H2O (WATER; mnx:WATER), H2O, charge 0, SMILES [H]O[H]
- Acyl-[acyl-carrier protein] (MNXM729096; seedM:cpd11628)
- Malonyl-acyl-carrierprotein- (MNXM731940; seedM:cpd11492)
- NADPH (MNXM738702; chebi:57783), C21H26N7O17P3, charge -4, SMILES NC(=O)C1=CN([C@@H]2O[C@H](COP(=O)([O-])OP(=O)([O-])OC[C@H]3O[C@@H](N4C=NC5=C4N=CN=C5N)[C@H](OP(=O)([O-])[O-])[C@@H]3O)[C@@H](O)[C@H]2O)C=CC1

The same reaction in each source database:
- ModelSEED rxn11306 (rll_499): 14 NADPH + 14 H+ + 7 Malonyl-acyl-carrierprotein- + Acyl-[acyl-carrier protein] = 7 H2O + 14 NADP + 7 CO2 + hexadecanoyl-acp + 7 ACP
